A lipid-related gene of Saccharomyces cerevisiae S288c (LIPID MAPS Proteome Database).

EC Number: 3.1.3.16
Catalytic Activity: [a protein]-serine/threonine phosphate + H(2)O = [a protein]-serine/threonine + phosphate.
Cofactor: Name=Mn(2+); Xref=ChEBI:CHEBI:29035; Evidence={ECO:0000250}; Note=Binds 2 manganese ions per subunit. {ECO:0000250};
Function: Exact function not known, phosphatase 2A performs an essential cellular function.
Ptm: Reversibly methyl esterified on Leu-377 by leucine carboxyl methyltransferase 1 (PPM1) and protein phosphatase methylesterase 1 (PPE1). Carboxyl methylation influences the affinity of the catalytic subunit for the different regulatory subunits, thereby modulating the PP2A holoenzyme's substrate specificity, enzyme activity and cellular localization. {ECO:0000269 PubMed:11060018, ECO:0000269 PubMed:11697862}.
Similarity: Belongs to the PPP phosphatase family. PP-2A subfamily. {ECO:0000305}.
Subunit: Inactivated in a complex with phosphatase methylesterase PPE1 (PP2Ai). Interacts with phosphatase 2A activator RRD2, which can reactivate PP2Ai by dissociating the catalytic subunit from the complex. Interacts with TAP42. {ECO:0000269 PubMed:14551259, ECO:0000269 PubMed:15447631}.
KEGG pathways: Cell cycle - yeast; Meiosis - yeast; mRNA surveillance pathway
Reactome pathways: ERKs are inactivated
GO function: metal ion binding (IEA); protein serine/threonine phosphatase activity (IDA)
GO process: actin filament organization (TAS); budding cell bud growth (TAS); mitotic spindle assembly checkpoint (IPI); protein dephosphorylation (IDA); regulation of translation (IPI); G1/S transition of mitotic cell cycle (IGI)
GO component: condensed nuclear chromosome, centromeric region (IDA)
Domains: Calcineurin-like phosphoesterase domain, apaH type; Metallo-dependent phosphatase-like; Serine/threonine-specific protein phosphatase/bis(5-nucleosyl)-tetraphosphatase

The entry described above is PPH22, phosphoprotein phosphatase 2A catalytic subunit PPH22 (Saccharomyces cerevisiae S288c).